# beta-alanyl-N(pi)-methyl-L-histidine hydrolase
KEGG reaction R03288
Also called: anserine hydrolase

[Equation]
beta-Alanyl-N(pi)-methyl-L-histidine + H2O <=> beta-Alanine + N(pi)-Methyl-L-histidine

[Compounds]
H2O (C00001, H2O)
beta-Alanine (C00099, C3H7NO2)
N(pi)-Methyl-L-histidine (C01152, C7H11N3O2)
beta-Alanyl-N(pi)-methyl-L-histidine (C01262, C10H16N4O3)

[Substrate-product pairs]
N(pi)-Methyl-L-histidine / beta-Alanyl-N(pi)-methyl-L-histidine (RC00064)
beta-Alanine / beta-Alanyl-N(pi)-methyl-L-histidine (RC00090)

[Pathways]
Histidine metabolism (map00340)
beta-Alanine metabolism (map00410)
Metabolic pathways (map01100)

[Enzymes]
beta-Ala-His dipeptidase (EC 3.4.13.20)
Xaa-methyl-His dipeptidase (EC 3.4.13.5)

[Orthologs]
beta-Ala-His dipeptidase (CNDP1, K05604): human CNDP1

[Cross-references]
RHEA: 59579
